MNXR194136: reaction in the MetaNetX namespace

Reaction: UDP (MNXM1102128) + zolarsartan-2-N-beta-D-glucuronide (MNXM1114767) = UDP-alpha-D-glucuronate (MNXM1104890) + zolasartan (MNXM1114764)
Mass and charge balanced.
Compounds:
- UDP (MNXM1102128; chebi:58223), C9H11N2O12P2, charge -3, SMILES O=C1C=CN([C@@H]2O[C@H](COP(=O)([O-])OP(=O)([O-])[O-])[C@@H](O)[C@H]2O)C(=O)N1
- zolarsartan-2-N-beta-D-glucuronide (MNXM1114767; chebi:149528), C30H26BrClN6O9, charge -2, SMILES CCCCC1=NC(Cl)=C(C(=O)[O-])N1CC1=CC=C2OC(C3=CC=CC=C3C3=NN([C@@H]4O[C@H](C(=O)[O-])[C@@H](O)[C@H](O)[C@H]4O)N=N3)=C(Br)C2=C1
- UDP-alpha-D-glucuronate (MNXM1104890; chebi:58052), C15H19N2O18P2, charge -3, SMILES O=C1C=CN([C@@H]2O[C@H](COP(=O)([O-])OP(=O)([O-])O[C@H]3O[C@H](C(=O)[O-])[C@@H](O)[C@H](O)[C@H]3O)[C@@H](O)[C@H]2O)C(=O)N1
- zolasartan (MNXM1114764; chebi:149524), C24H18BrClN6O3, charge -2, SMILES CCCCC1=NC(Cl)=C(C(=O)[O-])N1CC1=CC=C2OC(C3=CC=CC=C3C3=NN=N[N-]3)=C(Br)C2=C1

The same reaction in each source database:
- Rhea 63748: zolasartan + UDP-alpha-D-glucuronate = zolarsartan-2-N-beta-D-glucuronide + UDP
